Pathway figure: Pathways of Asn-tRNAAsnsynthesis
Paper: AsnB Is Involved in Natural Resistance of Mycobacterium smegmatis to Multiple Drugs. Huiping Ren, et al. Antimicrob Agents Chemother. 2006 Jan;50(1):250-255. PMC1346815, F4

Caption: Pathways of Asn-tRNAAsnsynthesis. The top reaction is the direct pathway, which synthesizes Asn-tRNAAsn with asparagine either imported or made from aspartate by the AsnA or AsnB enzymes. The bottom reaction is the transamidation pathway, which consists of a nondiscriminating AspS capable of generating the misacylated Asp-tRNAAsn, and a heterotrimeric Asp-tRNAAsn amidotransferase (Asp-AdT, encoded by the gatCAB genes). The genome of M. tuberculosis does not contain asnS, encoding asparaginyl-tRNA synthetase, but does contain the following genes for the transamidation pathway: aspS (Rv2572c), gatCAB (Rv3012c, Rv3011c, Rv3009c).
